Relations of Homo sapiens CASC19 in Comparative Toxicogenomics Database, through Pathway Commons

CASC19 is affected by S-(1,2-dichlorovinyl)-L-cysteine [PMID 35811015]; benzo[a]pyrene [PMID 32234424]; birabresib [PMID 35486664]; lipopolysaccharide [PMID 35811015].